Left side:
- (2E,11Z)-eicosadienoyl-CoA [(2E,11Z)-icosadienoyl-CoA(4−)]: CHEBI:76388; formula C41H66N7O17P3S, charge -4; SMILES CCCCCCCC/C=C\CCCCCCC/C=C/C(=O)SCCNC(=O)CCNC(=O)[C@H](O)C(C)(C)COP(=O)([O-])OP(=O)([O-])OC[C@H]1O[C@@H](n2cnc3c(N)ncnc32)[C@H](O)[C@@H]1OP(=O)([O-])[O-]
- NADPH [NADPH(4−)]: CHEBI:57783; formula C21H26N7O17P3, charge -4; SMILES NC(=O)C1=CN([C@@H]2O[C@H](COP(=O)([O-])OP(=O)([O-])OC[C@H]3O[C@@H](n4cnc5c(N)ncnc54)[C@H](OP(=O)([O-])[O-])[C@@H]3O)[C@@H](O)[C@H]2O)C=CC1
- H(+) [hydron]: CHEBI:15378; formula H, charge 1; SMILES [H+]
Right side:
- (11Z)-eicosenoyl-CoA [(11Z)-eicosenoyl-CoA(4−)]: CHEBI:74069; formula C41H68N7O17P3S, charge -4; SMILES CCCCCCCC/C=C\CCCCCCCCCC(=O)SCCNC(=O)CCNC(=O)[C@H](O)C(C)(C)COP(=O)([O-])OP(=O)([O-])OC[C@H]1O[C@@H](n2cnc3c(N)ncnc32)[C@H](O)[C@@H]1OP(=O)([O-])[O-]
- NADP(+) [NADP(3−)]: CHEBI:58349; formula C21H25N7O17P3, charge -3; SMILES NC(=O)c1ccc[n+]([C@@H]2O[C@H](COP(=O)([O-])OP(=O)([O-])OC[C@H]3O[C@@H](n4cnc5c(N)ncnc54)[C@H](OP(=O)([O-])[O-])[C@@H]3O)[C@@H](O)[C@H]2O)c1
Reaction SMILES (left to right): CCCCCCCC/C=C\CCCCCCC/C=C/C(=O)SCCNC(=O)CCNC(=O)[C@H](O)C(C)(C)COP(=O)([O-])OP(=O)([O-])OC[C@H]1O[C@@H](N2C=NC3=C2N=CN=C3N)[C@H](O)[C@@H]1OP(=O)([O-])[O-].NC(=O)C1=CN([C@@H]2O[C@H](COP(=O)([O-])OP(=O)([O-])OC[C@H]3O[C@@H](N4C=NC5=C4N=CN=C5N)[C@H](OP(=O)([O-])[O-])[C@@H]3O)[C@@H](O)[C@H]2O)C=CC1.[H+]>>CCCCCCCC/C=C\CCCCCCCCCC(=O)SCCNC(=O)CCNC(=O)[C@H](O)C(C)(C)COP(=O)([O-])OP(=O)([O-])OC[C@H]1O[C@@H](N2C=NC3=C2N=CN=C3N)[C@H](O)[C@@H]1OP(=O)([O-])[O-].NC(=O)C1=CC=C[N+]([C@@H]2O[C@H](COP(=O)([O-])OP(=O)([O-])OC[C@H]3O[C@@H](N4C=NC5=C4N=CN=C5N)[C@H](OP(=O)([O-])[O-])[C@@H]3O)[C@@H](O)[C@H]2O)=C1
Status: approved, chemically balanced.

Literature: PMID:22633490

These participants make up RHEA:39251: (2E,11Z)-eicosadienoyl-CoA + NADPH + H(+) = (11Z)-eicosenoyl-CoA + NADP(+)
Gene Ontology function: GO:0019166 trans-2-enoyl-CoA reductase (NADPH) activity
Specific form of: a long-chain (2E)-enoyl-CoA + NADPH + H(+) = a long-chain 2,3-saturated fatty acyl-CoA + NADP(+) (RHEA:87663)
